Enriched KEGG terms and PPI network highlight upregulated genes involved in immune response and inflammation
Vascular Endothelial Growth Factor a Promotes Chronic Itch via VEGFA-VEGFR2-PI3K-TRPV1 Axis in Allergic Contact Dermatitis. Qin-Yu Liu, et al. J Inflamm Res. 2024;17(NA). PMC11492922, F3

Enriched KEGG terms and PPI network highlight upregulated genes involved in immune response and inflammation. (A) PI3K-AKT signaling pathway. (B) VEGF signaling pathway. Proteins/enzymes upregulated in ACD skin that have been found in current studies are highlighted in red. (C) PPI network of commonly significant differentially expressed genes between GSE76446 and GSE6821. Red circular nodes represent upregulated proteins, blue arrow nodes represent downregulated proteins, and the thickness of the connection reflects the correlation

Automatic matches of the figure's words to Homo sapiens gene names (unchecked): IRS1, BCR, CD19, GAL, RHEB, TSC2, BRCA1, CYC1, RBL2, BAD, MYB, MDM2, PTEN, MT-CO2, CDC42, KLRB1, CCL27, TNFRSF12A, CD69, LCP2, CD300A, IL6R, GNG11, SERPINE1, COL4A1, SERPINE2, LAMC2, SNX10
